# KURIHARA_AGI-ANNOTATED_UPF1-1_UP

Organism: Arabidopsis thaliana
Source: PlantGSEA

AGI-annotated transcripts up-regulated >1.8-fold in upf1–1 (Table S1 PubmedID:19181858)

Genes (229):
AT4G07825, AT2G41000, AT3G58940, TAF15, BOR1, NUDX19, CYP705A15, CAT3, AT3G33530, AT2G01330, AT4G26555, AT5G51540, FBH2, PHS1, PHYLLO, AT1G31910, AT5G27390, AT4G34140, GDPD6, AT1G34270, HPL1, FIP1, HDA14, AT3G51110, AT2G28605,
AT1G69252, AT1G70505, RLP47, LAC13, AT5G26270, RUG2, AT1G29950, AT1G51645, AT1G51370, AT1G70790, RVE2, DJ1C, EMB2453, OBP2, AT5G23490, AT2G36792, AT5G24210, XK-1, AT5G02650, SOL1, AT2G32795, AT1G06550, OTP70, SLP1, AT1G49790,
RVE8, AAE16, AT4G03260, AT1G56350, AT1G63230, AT5G48440, AT1G17255, AT3G26612, At1g78690p, BAM7, PK1, AT3G21390, AT1G45160, EMB1444, AT4G34310, AT1G60525, ZIP11, AT1G01448, SPA3, AT3G59780, RUS5, PAO4, JAX1, AT2G41080, RBL6,
AT4G05040, AT1G67792, SAT32, BHLH100, AT1G14560, FBA7, AT5G15950, AT4G04221, AT3G04485, AT5G08510, RLP45, AT5G45650, ORG1, AT2G01100, AT5G48110, AT3G17830, AT3G26950, AT4G37432, AT1G33415, AT3G56330, AT5G54569, AT2G46320, AT3G27990, AT1G18030, ZFN1,
AT5G20220, LUP2, AT5G49500, AT5G52550, EMB3111, APD1, AT1G50440, AT5G17670, AT5G66005, AT3G53400, AT2G20830, AS1, AT1G50180, SEC1A, AT4G26795, AT2G35738, CW9, AT4G36840, DUO3, AT3G56840, SDG40, AT1G64140, AT5G44600, AT5G53048, AT3G13190,
AT2G42955, AT1G77840, MYB59, AT1G74370, AT5G67610, AT3G26540, AT5G09460, AT3G54910, AT2G32295, AT4G00590, SIP3, SBT3.5, CIPK15, AT4G32270, AT3G06210, AT4G24790, AT4G09490, AT4G00880, PR1, AT2G48000, AT1G48315, CYP705A21, AT3G18500, APC2, PFC1,
AT3G56300, AT1G36730, TFIIIA, AT1G21160, TRANS11, AT4G30680, bHLH39, AT1G49350, AT1G72855, MYB51, AT5G50180, RLP13, AT2G24755, AT3G26730, AT3G56408, AT3G29410, AT3G25430, VTC2, AT1G73750, WNK5, AT4G24810, AT2G18680, AT5G02480, AT1G15165, AT5G38590,
AT4G03635, AT3G63445, AT4G15260, AT1G71810, APD2, NUDT6, AT1G60505, NUDT5, HA5, AT4G11000, ALL1, AT1G66540, AT3G60310, MGD2, MIR163, AT2G38330, AT4G25600, RUG1, AT2G06002, AT2G44850, AT4G19110, AT1G73170, LHY, AT5G06180, AT1G78450,
AT1G34844, AT3G03360, ERF1-1, bHLH38, AT5G43930, XPL1, UGT74E2, ZFN3, AT1G78265, AT1G07728, AT2G18560, SMG7, AT5G45430, SAC51, AT5G56990, AT4G23050, LBD26, AT3G01142, UBP17, AT3G45443, AT5G53900, AT3G24070, AT2G42247, SERK4, AT3G53830,
AT5G47790, NDT1, AT1G60545, AT3G56080

Collection: Literature
